A lipid-related gene of Mus musculus (LIPID MAPS Proteome Database).

EC Number: 1.14.14.1
Catalytic Activity: RH + reduced flavoprotein + O(2) = ROH + oxidized flavoprotein + H(2)O.
Cofactor: Name=heme; Xref=ChEBI:CHEBI:30413; Evidence={ECO:0000250};
Function: Highly active in the 15-alpha-hydroxylation of testosterone. Also active in the 15-alpha-hydroxylation of progesterone and androstenedione. Little or no activity on corticosterone, pregnenolone, dehydroepiandrosterone, estradiol or estriol.
Similarity: Belongs to the cytochrome P450 family. {ECO:0000305}.
Subcellular Location: Endoplasmic reticulum membrane; Peripheral membrane protein. Microsome membrane; Peripheral membrane protein.
Tissue Specificity: Kidney and lung. Expressed in liver, with a strong circadian rhythmicity. Circadian expression is regulated by DBP. {ECO:0000269 PubMed:10490589}.
KEGG pathways: Metabolic pathways; Retinol metabolism
Reactome pathways: Aflatoxin activation and detoxification; Xenobiotics
GO function: aromatase activity (IEA); heme binding (IEA); iron ion binding (IEA)
GO process: response to stilbenoid (IEP)
GO component: endoplasmic reticulum (IEA); membrane (IEA)
Domains: Cytochrome P450; Cytochrome P450, E-class, group I; Cytochrome P450, E-class, group I, CYP2A-like; Cytochrome P450, conserved site

The entry described above is Cyp2a4, cytochrome P450, family 2, subfamily a, polypeptide 4 (Mus musculus).